Reaction: O2 + Reduced acceptor + 11beta-Hydroxyprogesterone <-> H2O + Acceptor + Corticosterone (SABIO-RK)
Pathways: Steroid hormone biosynthesis
KEGG Reaction: R03849